Curated chemical-gene interactions, Comparative Toxicogenomics Database
Organism: organism not stated

Interactions in context:
- the compound inhibits the reaction [Copper results in decreased activity of CAT protein] (PMID 23474319)
- the compound inhibits the reaction [Copper results in increased activity of GSR protein] (PMID 23474319)
- the compound inhibits the reaction [Copper results in decreased activity of SOD1 protein] (PMID 23474319)

Effects on cell and tissue processes:
- the compound inhibits the reaction [Copper results in increased glutathione biosynthetic process], in Enterocytes, Cells, Cultured (PMID 23474319)
- the compound inhibits the reaction [Copper results in increased glutathione peroxidase activity], in Enterocytes, Cells, Cultured (PMID 23474319)
- the compound inhibits the reaction [Copper results in increased glutathione transferase activity], in Enterocytes, Cells, Cultured (PMID 23474319)
- the compound affects the reaction [Copper results in increased lipid catabolic process], in Enterocytes, Cells, Cultured (PMID 23474319)
- the compound inhibits the reaction [Copper results in increased protein oxidation], in Enterocytes, Cells, Cultured (PMID 23474319)
- the compound inhibits the reaction [Copper results in decreased superoxide dismutase activity], in Enterocytes, Cells, Cultured (PMID 23474319)

Compound: Inositol (MeSH D007294)
